Apbb3 (MGI:MGI:108404)
Organism: Mus musculus
Type: Gene Ontology causal activity model

Annotated activities:
- Apbb3 acts causally upstream of or within negative regulation of apoptotic process [PMID 8858135]